MNXR193846: reaction in the MetaNetX namespace

Reaction: 4-aminophenylarsonous acid (MNXM66190) [side 1] = 4-aminophenylarsonous acid (MNXM66190) [side 2]
Mass and charge balanced. Transport between compartments.
Compounds:
- 4-aminophenylarsonous acid (MNXM66190; chebi:50022), C6H8AsNO2, charge 0, SMILES NC1=CC=C([As](O)O)C=C1

The same reaction in each source database:
- MetaCyc RXN-22357: (4-aminophenyl)arsonous acid [inside] => (4-aminophenyl)arsonous acid [outside]
